benzoyl-β-D-glucopyranose biosynthesis

Organisms with evidence: Arabidopsis thaliana, Avena strigosa
Source: MetaCyc

Identifier: PWY-7468
Synonyms: benzoyl-β-D-glucopyranose biosynthesis; benzoyl-β-D-glucose biosynthesis
Pathway class: Phenylpropanoid Derivative Biosynthesis
Linked pathways: benzoate -> benzoate biosynthesis I (CoA-dependent, beta-oxidative)
Expected taxonomic range: Magnoliopsida

Reaction steps:
1. UDP-α-D-glucose + benzoate => benzoyl-β-D-glucopyranose + UDP (EC 2.4.1.-; RXN-11660)
   enzyme: benzoate glucosyltransferase [Arabidopsis thaliana], encoded by AT2G43820 (At2g43820)
   enzyme: UDP-glucose: benzoate glucosyltransferase [Avena strigosa], encoded by UGT74H6 (C4MF58)

Genes (2): AT2G43820, UGT74H6
